A biochemical reaction

Equation:
UDP-alpha-D-galactose + N-Acetyl-beta-D-glucosaminyl-glycopeptide <=> UDP + beta-D-Galactosyl-1,4-N-acetyl-beta-D-glucosaminylglycopeptide

Compounds:
  UDP (C00015, C9H14N2O12P2)
  UDP-alpha-D-galactose (C00052, C15H24N2O17P2)
  N-Acetyl-beta-D-glucosaminyl-glycopeptide (C04502)
  beta-D-Galactosyl-1,4-N-acetyl-beta-D-glucosaminylglycopeptide (C04818)

Substrate-product pairs:
  UDP / UDP-alpha-D-galactose (RC00005)
  N-Acetyl-beta-D-glucosaminyl-glycopeptide / beta-D-Galactosyl-1,4-N-acetyl-beta-D-glucosaminylglycopeptide (RC00049)

This reaction is UDP-alpha-D-galactose:N-acetyl-beta-D-glucosaminylglycopeptide 4-beta-galactosyltransferase.
KEGG reaction R04495

Enzymes:
  beta-N-acetylglucosaminylglycopeptide beta-1,4-galactosyltransferase (EC 2.4.1.38)

Cross-references:
  RHEA: 22935
